Pathway figure: Tourette Syndrome Risk Genes Regulate Mitochondrial Dynamics, Structure, and Function
Paper: Tourette Syndrome Risk Genes Regulate Mitochondrial Dynamics, Structure, and Function. Raymond A. Clarke, et al. Front Psychiatry. 2020;11:556803. PMC7987655, F1
Candidate Homo sapiens genes, from OCR of the figure and alias matching: CBLN2, IS4, SHANK3
Candidate Mus musculus genes, from OCR of the figure and alias matching: ocd, Cbln2, Shank3

Caption: Model NTSC pathway to GTS ()—implicates the full complement of known neurexins (NRXNs) and their trans-synaptic cell-adhesion ligand gene families through multiple means of enquiry: neuroligins (NLGNs); leucine-rich repeat transmembrane proteins (LRRTMs); cerebellin precursors (CBLNs), Glutamate ionotropic receptor delta type subunit (GRIDS) and the synapse associated proteins (SAPs/DLGs) (, , ) in addition to the ProSAP proteins that interact in the NTSC postsynaptic signaling pathway (, , –). Presynaptic NRXNs 1-3 form competitive trans-synaptic complexes with postsynaptic ligands NLGNs, LRRTMs and CBLN-GRID complexes in the formation and/or maintenance of neuronal circuitry within the brain. Vertical arrows indicate putative pathogenic dose effects. NRXN1 isoforms with (+) and without (–) the 30 amino-acid insert at splice site 4 (IS4) indicate competitive binding of NRXN1 between its ligands. NRXN4/CNTNAP2 binds across the synapse with SAP97/DLG1 (, ). Comorbidities listed are those associated with the gene mutations and copy number variations (CNVs) in ASD and GTS (, , , –). Zinc represents one environmental factor important for mitochondrial protein import/processing and function that is also known to affect SHANK3 function (, ). Moreover the Zinc transporter ZnT7 has been recurrently linked with GTS in GWAS ().
